Adherens junction
Signed signalling graph, receptors to effectors. Organism: Homo sapiens.
Genes (71): ACP1, ACTB, ACTG1, ACTN1, ACTN2, ACTN3, ACTN4, AFDN, BAIAP2, CDC42, CDH1, CSNK2A1, CSNK2A2, CSNK2A3, CSNK2B, CTNNA1, CTNNA2, CTNNA3, CTNNB1, CTNND1, EGFR, ERBB2, FARP2, FER, FGFR1, FYN, IGF1R, IQGAP1, LEF1, LMO7, MAP3K7, MAPK1, MAPK3, MET, NECTIN1, NECTIN2, NECTIN3, NECTIN4, NLK, PARD3, PTPN1, PTPN6, PTPRB, PTPRF, PTPRJ, PTPRM, RAC1, RAC2, RAC3, RHOA, SMAD2, SMAD3, SMAD4, SNAI1, SNAI2, SORBS1, SRC, SSX2IP, TCF7, TCF7L1, TCF7L2, TGFBR1, TGFBR2, TJP1, VCL, WAS, WASF1, WASF2, WASF3, WASL, YES1

- MLLT4 PVRL3 (any of AFDN, NECTIN3, NECTIN1, NECTIN2, NECTIN4) activates (+) ACTB TJP1; ACTB VCL; ACTB ACTN4 CTNNA1; SRC; PARD3
- YES1 activates (+) FYN; FER
- YES1 inhibits (-) CTNND1
- FER inhibits (-) CTNND1; CTNNB1
- FYN inhibits (-) CTNND1; CTNNB1
- EGFR (any of EGFR, ERBB2) activates (+) MAPK1
- EGFR (any of EGFR, ERBB2) inhibits (-) CTNND1; CTNNB1
- MAPK1 (any of MAPK1, MAPK3) activates (+) SNAI2
- SNAI2 activates (+) Transcription regulation
- PTPRM activates (+) CTNNA1 CTNNB1; CTNND1; CDH1 CTNNB1
- RHOA activates (+) ACTB TJP1; ACTB VCL; ACTB ACTN4 CTNNA1
- SORBS1 MLLT4 activates (+) ACTB TJP1; ACTB VCL; ACTB ACTN4 CTNNA1
- SSX2IP MLLT4 activates (+) ACTB TJP1; ACTB VCL; ACTB ACTN4 CTNNA1
- LMO7 MLLT4 activates (+) ACTB TJP1; ACTB VCL; ACTB ACTN4 CTNNA1
- TGFBR1 (any of TGFBR1, TGFBR2) activates (+) SMAD4 SMAD2; SNAI1
- SMAD4 SMAD2 (any of SMAD4, SMAD2, SMAD3) activates (+) Transcription regulation
- MET inhibits (-) CTNND1; CTNNB1
- CTNND1 activates (+) Wnt signaling pathway
- CSNK2A1 (any of CSNK2A1, CSNK2A2, CSNK2B, CSNK2A3) activates (+) CTNNA1 CTNNB1; CDH1 CTNNB1
- PTPN1 activates (+) CTNNA1 CTNNB1; CDH1 CTNNB1
- CTNNA1 TJP1 (any of CTNNA1, CTNNA2, CTNNA3, TJP1) activates (+) ACTB; CTNNB1
- CTNNA1 VCL (any of CTNNA1, CTNNA2, CTNNA3, VCL) activates (+) ACTB; CTNNB1
- CTNNA1 ACTN4 (any of CTNNA1, CTNNA2, CTNNA3, ACTN4, ACTN1, ACTN2, ACTN3) activates (+) ACTB; CTNNB1
- CTNNA1 MLLT4 (any of CTNNA1, CTNNA2, CTNNA3, AFDN) activates (+) ACTB; CTNNB1
- PTPRF activates (+) CTNNA1 CTNNB1; CDH1 CTNNB1
- PTPRB activates (+) CTNNA1 CTNNB1; CDH1 CTNNB1
- ACP1 activates (+) CTNNA1 CTNNB1; CDH1 CTNNB1
- CDH1 CTNNB1 activates (+) Cell adhesion / Wnt signaling pathway
- CTNNA1 CTNNB1 (any of CTNNA1, CTNNA2, CTNNA3, CTNNB1) activates (+) ACTB ACTN4 CTNNA1
- CDH1 activates (+) CDH1; CTNNB1
- CDH1 activates (+) Cell adhesion
- PVRL3 PVRL3 (any of NECTIN3, NECTIN1, NECTIN2, NECTIN4, NECTIN3, NECTIN1, NECTIN2, NECTIN4) activates (+) SRC; PARD3
- PARD3 activates (+) Cell division
- SRC activates (+) RAC1; FARP2
- FARP2 activates (+) CDC42
- CDC42 activates (+) WAS; WASL; RAC1; IQGAP1
- RAC1 (any of RAC1, RAC2, RAC3) activates (+) WASF2 BAIAP2; IQGAP1
- IQGAP1 activates (+) ACTB TJP1; ACTB VCL; ACTB ACTN4 CTNNA1
- WASF2 BAIAP2 (any of WASF2, WASF3, WASF1, BAIAP2) activates (+) ACTB TJP1; ACTB VCL; ACTB ACTN4 CTNNA1
- WASL activates (+) ACTB TJP1; ACTB VCL; ACTB ACTN4 CTNNA1
- WAS (any of WAS, WASL) activates (+) ACTB TJP1; ACTB VCL; ACTB ACTN4 CTNNA1
- ACTB ACTN4 CTNNA1 (any of ACTB, ACTG1, ACTN4, ACTN1, ACTN2, ACTN3, CTNNA1, CTNNA2, CTNNA3) activates (+) Protein transport / Cell adhesion
- ACTB VCL (any of ACTB, ACTG1, VCL) activates (+) Cell adhesion
- MAP3K7 activates (+) NLK
- NLK activates (+) Wnt signaling pathway
- FGFR1 activates (+) SNAI1
- IGF1R inhibits (-) CTNNB1
- PTPRJ activates (+) CTNND1
- PTPN6 activates (+) CTNND1
- CTNND1 activates (+) RAC1
- RAC1 (any of RAC1, RAC2, RAC3, CDC42) inhibits (-) IQGAP1
- IQGAP1 inhibits (-) CTNNB1
- SRC inhibits (-) RHOA
- RHOA activates (+) Cell division
- SRC inhibits (-) CTNNB1
- CTNNB1 activates (+) LEF1 CTNNB1
- LEF1 CTNNB1 (any of LEF1, TCF7, TCF7L2, TCF7L1, CTNNB1) activates (+) Wnt signaling pathway